Organism: Homo sapiens

Regulation collected from pathway and interaction resources:
1. Signalling regulators without a cited paper, each activates [this gene product]: CTNNB1, LEF1 [Wang]
2. CTNNB1 (Catenin beta-1) induces transcription of [this gene product] [TFactS; PMID 18408752]
3. GLI1 (Transcription activator GLI1) induces transcription of [this gene product] [ExTRI, NTNU.Curated; PMID 16328026]
4. LEF1 (Lymphoid enhancer-binding factor 1) induces transcription of [this gene product] [ExTRI, NTNU.Curated; PMID 17397822]
5. VDR (Vitamin D3 receptor) represses transcription of [this gene product] [TRRUST, DoRothEA confidence D; PMID 18408752]

Intercellular roles and location: extracellular, ligand, ligand regulator, secreted

Target: DKK4
Identifier: Q9UBT3
Protein name: Dickkopf-related protein 4